MNXR121001: reaction in the MetaNetX namespace

Reaction: holothin + marinoloyl-CoA C = thiomarinol C + CoA
Mass and charge balanced.
Compounds:
- holothin (MNXM1100758; chebi:194488), C5H4N2OS2, charge 0, SMILES NC1=C2SSC=C2NC1=O
- marinoloyl-CoA C (MNXM164903; chebi:142976), C46H72N7O23P3S, charge -4, SMILES C/C(=C\C(=O)OCCCCCCCC(=O)SCCNC(=O)CCNC(=O)[C@H](O)C(C)(C)COP(=O)([O-])OP(=O)([O-])OC[C@H]1O[C@@H](N2C=NC3=C2N=CN=C3N)[C@H](O)[C@@H]1OP(=O)([O-])[O-])C[C@@H]1OC[C@H](C/C=C/[C@@H](C)[C@H](C)O)[C@@H](O)[C@H]1O
- thiomarinol C (MNXM1100906; chebi:66222), C30H44N2O8S2, charge 0, SMILES C/C(=C\C(=O)OCCCCCCCC(=O)NC1=C2SSC=C2NC1=O)C[C@@H]1OC[C@H](C/C=C/[C@@H](C)[C@H](C)O)[C@@H](O)[C@H]1O
- CoA (MNXM727276; chebi:57287), C21H32N7O16P3S, charge -4, SMILES CC(C)(COP(=O)([O-])OP(=O)([O-])OC[C@H]1O[C@@H](N2C=NC3=C2N=CN=C3N)[C@H](O)[C@@H]1OP(=O)([O-])[O-])[C@@H](O)C(=O)NCCC(=O)NCCS
EC numbers: 2.3.1

The same reaction in each source database:
- MetaCyc RXN-17563: marinoloyl-CoA C + holothin => thiomarinol C + coenzyme A
- Rhea 75895: marinoloyl-CoA C + holothin = thiomarinol C + CoA
- ModelSEED rxn43264: marinoloyl-CoA C + 6-amino-4H-[1,2]dithiolo[4,3-b]pyrrol-5-one = CoA + thiomarinol C
